CTSA
Organism: Homo sapiens

Complexes listed under this subunit:
CTSA x2 [PDB; PDB:4az0, PDB:4mws, PDB:1ivy, PDB:4mwt, PDB:4az3]
GALNS-lysosomal hydrolase 1.27 MDa complex: CTSA, GLB1, GALNS, NEU1 [CORUM, Compleat; PMID 8910459]